ZSCAN22: innate immunity interactions
Curated in InnateDB. Organism: Homo sapiens.

ZNF434 interacts with ZSCAN22 (physical association). anti tag coimmunoprecipitation, epithelial cell, embryonic kidney cell line, PMID 26186194
ZSCAN20 interacts with ZSCAN22 (physical association). anti tag coimmunoprecipitation, epithelial cell, embryonic kidney cell line, PMID 26186194
ZSCAN22 interacts with GFI1 (physical association). two hybrid, PMID 19506020